Organism: Homo sapiens

Ligands in cell-cell communication lists:
- Glycine: listed by MEBOCOST; metabolite transporter
- L-Dopa: listed by MEBOCOST; metabolite transporter
- L-Phenylalanine: listed by MEBOCOST; metabolite transporter
- L-Tryptophan: listed by MEBOCOST; metabolite transporter
- L-Tyrosine: listed by MEBOCOST; metabolite transporter

Receptor: SLC16A10
Protein name: Monocarboxylate transporter 10